Data on one enzyme class from the literature (BRENDA) (part 1 of 2)
Reaction: 3,4-Dihydroxyphenylacetate + O2 = 2-hydroxy-5-carboxymethylmuconate semialdehyde

Reaction and mechanism:
- 3,4-dihydroxyphenylacetate + O2 = 2-hydroxy-5-carboxymethylmuconate semialdehyde (mechanism, substrate chelates the metal ion asymmetrically at sites trans to two imidazole ligands); Arthrobacter globiformis, Brevibacterium fuscum [Vetting 2004]
- 3,4-dihydroxyphenylacetate + O2 = 2-hydroxy-5-carboxymethylmuconate semialdehyde (substrate binding occurs in a four-step process, transient intermediates and mechanism); Brevibacterium fuscum [Groce 2004]

Natural substrates and products:
- LB400 cells grown with 3-hydroxyphenylacetate degrade homoprotocatechuate and show homoprotocatechuate 2,3-dioxygenase activity; Paraburkholderia xenovorans [Mendez 2011]
- 3,4 dihydroxyphenylacetate + O2 -> 1-carboxymethyl-4-hydroxy-cis-muconic semialdehyde; Brevibacterium fuscum [Mbughuni 2010]
- 3,4-dihydroxyphenylacetate + O2 -> 2-hydroxy-5-carboxymethylmuconate semialdehyde; Pseudomonas sp., Brevibacterium fuscum, Paraburkholderia xenovorans, Pseudomonas aeruginosa, Pseudomonas aeruginosa PAO [Sparnins 1974, Mbughuni 2011, Mbughuni 2012, Kovaleva 2012, Henderson 2012, Hayden 2013, Mendez 2011, Pornsuwan 2017]
- 3,4-dihydroxyphenylacetate + O2 -> 2-hydroxy-5-carboxymethylmuconate semialdehyde (catabolism of 3-hydroxyphenylacetate and 4-hydroxyphenylacetate by 3,4-dihydroxyphenylacetate pathway); Escherichia coli [Cooper 1980]
- 3,4-dihydroxyphenylacetate + O2 -> 2-hydroxy-5-carboxymethylmuconate semialdehyde (enzyme catalyzes the estradiol cleavage of catechols); Brevibacillus brevis [Que 1981]
- 3,4-dihydroxyphenylacetate + O2 -> 2-hydroxy-5-carboxymethylmuconate semialdehyde (enzyme is induced by 4-hydroxyphenylacetate); Acinetobacter sp. [Sparnins 1974]
- 3,4-dihydroxyphenylacetate + O2 -> 2-hydroxy-5-carboxymethylmuconate semialdehyde (enzyme is involved in catabolism of L-Tyr); Arthrobacter sp., Brevibacterium linens, Micrococcus sp. [Blakley 1977, Lee 1985, Sparnins 1976]
- 3,4-dihydroxyphenylacetate + O2 -> 2-hydroxy-5-carboxymethylmuconate semialdehyde (enzyme is involved in catabolism of biogenic amines); Pseudomonas aeruginosa [Cuskey 1988]
- 3,4-dihydroxyphenylacetate + O2 -> 2-hydroxy-5-carboxymethylmuconate semialdehyde (enzyme is involved in the meta-cleavage pathway for the degradation of 4-hydroxyphenylacetic acid); Acinetobacter sp., Acinetobacter sp. 3B-1 [Barbour 1977a]
- 3,4-dihydroxyphenylacetate + O2 -> 2-hydroxy-5-carboxymethylmuconate semialdehyde (induced by 3,4-dihydroxyphenylacetate); Pseudomonas putida [Barbour 1981, Barbour 1977b]
- 3,4-dihydroxyphenylacetate + O2 -> 2-hydroxy-5-carboxymethylmuconate semialdehyde (induced by 3-chlorophenylacetate); Pseudomonas sp., Pseudomonas sp. CBS3 [Klages 1981]
- 3,4-dihydroxyphenylacetate + O2 -> 2-hydroxy-5-carboxymethylmuconate semialdehyde (inducible enzyme); Brevibacterium linens [Lee 1985]
- 3,4-dihydroxyphenylacetate + O2 -> 2-hydroxy-5-carboxymethylmuconate semialdehyde (key ring cleavage step in metabolism of 3,4-dihydroxyphenylacetate); Brevibacterium fuscum [Wang 1997]

Substrates and products:
- enzyme also has catalase activity; Brevibacterium fuscum [Miller 1996]
- poor or no activity with 3,4-dihydroxyphenylpropionate, 3,4-dihydroxybenzoate, 4-hydroxyphenylacetate, 4-hydroxybenzoate, 4-hydroxyphenylpropionate, 4-hydroxy-3-methoxyphenylacetate, and 4-nitrocatechol; Pseudomonas aeruginosa, Pseudomonas aeruginosa PAO [Pornsuwan 2017]
- very low activity with various 4-substituted catechols; Pseudomonas putida [Ono-Kamimoto 1973]
- 2,3-dihydroxybenzoate + O2 -> CO2 + alpha-hydroxymuconic semialdehyde (product: mutant H200F produces alpha-carboxy-cis,cis-muconic acid); Brevibacterium fuscum [Groce 2003]
- 3,4-dihydroxybenzoic acid + O2 -> 2-hydroxy-5-carboxymuconate semialdehyde; Klebsiella pneumoniae [Gibello 1994]
- 3,4-dihydroxybenzoic acid + O2 -> 2-hydroxy-5-carboxymuconate semialdehyde (0.125% of the activity with 3,4-dihydroxyphenylacetate); Pseudomonas putida [Ono-Kamimoto 1973]
- 3,4-dihydroxybenzoic acid + O2 -> 2-hydroxy-5-carboxymuconate semialdehyde (0.58% of the activity with 3,4-dihydroxyphenylacetate); Geobacillus stearothermophilus [Jamaluddin 1977]
- 3,4-dihydroxymandelate + O2 -> ?; Pseudomonas sp. [Sparnins 1974]
- 3,4-dihydroxymandelate + O2 -> ? (14% of the activity with 3,4-dihydroxyphenylacetate); Brevibacillus brevis [Que 1981]
- 3,4-dihydroxymandelate + O2 -> ? (50% of the activity with 3,4-dihydroxyphenylacetate); Arthrobacter synephrinum [Kutty 1977]
- 3,4-dihydroxymandelate + O2 -> ? (83% of the activity with 3,4-dihydroxyphenylacetate); Geobacillus stearothermophilus [Jamaluddin 1977]
- 3,4-dihydroxyphenylacetate + O2 -> 1-carboxymethyl-4-hydroxy-cis-muconic semialdehyde; Brevibacterium fuscum [Georgiev 2008]
- 3,4-dihydroxyphenylacetate + O2 -> 2-hydroxy-5-carboxymethyl-cis,cis-muconate semialdehyde; Brevibacterium fuscum [Groce 2004, Groce 2003]
- 3,4-dihydroxyphenylacetate + O2 -> 2-hydroxy-5-carboxymethylmuconate semialdehyde; Arthrobacter sp., Escherichia coli, Pseudomonas putida, Pseudomonas putida NCIB 9865, Pseudomonas sp., Pseudomonas sp. CBS3, Escherichia coli MSO22, Escherichia coli C, Acinetobacter sp., Acinetobacter sp. 3B-1, Arthrobacter synephrinum, Brevibacillus brevis, Brevibacterium linens, Serratia marcescens, Pseudomonas aeruginosa, Geobacillus stearothermophilus, Corynebacterium sp., Micrococcus luteus, Nocardia globerula, Rhodococcus rhodnii, Micrococcus sp., Nocardia globerula CL-1, Brevibacterium fuscum, Arthrobacter globiformis, Arthrobacter globiformis CM-2, Klebsiella pneumoniae [Blakley 1977, Cooper 1980, Barbour 1981, Klages 1981, Jenkins 1988, Nozaki 1974, Adachi 1964, Barbour 1977a, Barbour 1977b, Lee 1977, Roper 1990, Kutty 1977, Mayer 1980, Que 1981, Lee 1985, Trias 1987, Cuskey 1988, Jamaluddin 1977, Sparnins 1976, Sparnins 1974, Ono-Kamimoto 1973, Ono-Kamimoto 1974, Miller 1996, Boldt 1997, Wang 1997]
- 3,4-dihydroxyphenylacetate + O2 -> 2-hydroxy-5-carboxymethylmuconate semialdehyde; further papers [Gibello 1994, Emerson 2005]
- 3,4-dihydroxyphenylacetate + O2 -> 2-hydroxy-5-carboxymethylmuconate semialdehyde (Fe2+-containing homoprotocatechuate 2,3-dioxygenase, FeHPCD, activates O2 to catalyze the aromatic ring opening of homoprotocatechuate. O2 activation steps for extradiol dioxygenases, mechanism, overview); Brevibacterium fuscum [Hayden 2013]
- 3,4-dihydroxyphenylacetate + O2 -> 2-hydroxy-5-carboxymethylmuconate semialdehyde (Mössbauer spectra of the reaction intermediates trapped by rapid freeze quench show that both intermediates contain Fe2+. The lack of a chromophore characteristic of a quinone or semiquinone form of HPCA, the presence of Fe2+, and the low O2 affinity suggests that is an HPCA-FeII-O2 complex with little electron delocalization onto the O2); Brevibacterium fuscum [Mbughuni 2012]
- 3,4-dihydroxyphenylacetate + O2 -> 2-hydroxy-5-carboxymethylmuconate semialdehyde (proximal extradiol cleavage of the aromatic ring of the substrate); Brevibacterium fuscum [Groce 2005]
- 3,4-dihydroxyphenylacetate + O2 -> 2-hydroxy-5-carboxymethylmuconate semialdehyde (substrates homoprotocatechuate and O2 bind to the Fe2+ of homoprotocatechuate 2,3-dioxygenase in adjacent coordination sites. Transfer of an electron(s) from 3,4-dihydroxyphenylacetate to O2 via the iron is proposed to activate the substrates for reaction with each other to initiate aromatic ring cleavage. Oxygen is bound as a (hydro)peroxo ligand. At least four intermediates form following addition of O2 with a pre-formed enzyme-substrate complex, different intermediate formation in mutant H200N, Mössbauer spectral analysis, overview); Brevibacterium fuscum [Mbughuni 2011]
- 3,4-dihydroxyphenylacetate + O2 -> 2-hydroxy-5-carboxymethylmuconate semialdehyde (the enzyme catalyzes the extradiol ring cleavage of 3,4-dihydroxyphenylacetate (DHPA) by incorporation of molecular oxygen to yield 5-carboxymethyl-2-hydroxymuconate semialdehyde (CHMS). O2 insertion occurs through the substrate-alkylperoxo-Fe(II) intermediate); Pseudomonas aeruginosa, Pseudomonas aeruginosa PAO [Pornsuwan 2017]
- 3,4-dihydroxyphenylacetate + O2 -> ? (1 mM, assay at pH 7.8, 23°C); Arthrobacter globiformis, Brevibacterium fuscum [Emerson 2008]
- 3,4-dihydroxyphenylpropionate + O2 -> 2-hydroxy-5-carboxyethylmuconate semialdehyde (2.86% of the activity with 3,4-dihydroxyphenylacetate); Pseudomonas putida [Ono-Kamimoto 1973]
- 3,4-dihydroxyphenylpropionate + O2 -> 2-hydroxy-5-carboxyethylmuconate semialdehyde (4% of the activity with 3,4-dihydroxyphenylacetate); Arthrobacter synephrinum [Kutty 1977]
- 3,4-dihydroxyphenylpropionate + O2 -> 2-hydroxy-5-carboxyethylmuconate semialdehyde (5% of the activity with 3,4-dihydroxyphenylacetate); Brevibacillus brevis [Que 1981]
- 3,4-dihydroxyphenylpropionate + O2 -> 2-hydroxy-5-carboxyethylmuconate semialdehyde (58% of the activity with 3,4-dihydroxyphenylacetate); Geobacillus stearothermophilus [Jamaluddin 1977]
- 3,4-dihydroxyphenylpropionate + O2 -> 2-hydroxy-5-carboxyethylmuconate semialdehyde (low activity); Pseudomonas sp. [Sparnins 1974]
- 3-(3,4-dihydroxyphenyl)-DL-alanine + O2 -> (2E,4Z)-7-amino-5-formyl-2-hydroxyocta-2,4-dienedioic acid; Pseudomonas putida [Ono-Kamimoto 1973]
- 4-nitrocatechol + O2 -> (2Z,4Z)-2-hydroxy-4-nitro-6-oxohexa-2,4-dienoate; Brevibacterium fuscum [Tu 2020]
- 4-nitrocatechol + O2 -> (2Z,4Z)-2-hydroxy-5-nitro-6-oxohexa-2,4-dienoate; Brevibacterium fuscum [Tu 2020]
- 4-nitrocatechol + O2 -> ?; Brevibacterium fuscum [Kovaleva 2012]
- 4-nitrocatechol + O2 -> ? (a slow alternative substrate); Brevibacterium fuscum [Mbughuni 2012]
- 4-nitrocatechol + O2 -> ? (not the native substrate for HPCD, it is cleaved in a similar fashion as the natural substrate, homoprotocatechuate, 4-nitrocatechol exhibits characteristic visible absorption bands that are sensitive to its ionization and oxidation states, suitable for spectral substrate binding and reaction mechanism analysis); Brevibacterium fuscum [Henderson 2012]
- 4-nitrocatechol + O2 -> ? (product: cleavage in proximal extradiol position); Brevibacterium fuscum [Groce 2004]
- N-formyl-3-(3,4-dihydroxyphenyl)-DL-alanine + O2 -> (2E,4Z)-5-formyl-7-(formylamino)-2-hydroxyocta-2,4-dienedioic acid; Pseudomonas putida [Ono-Kamimoto 1973]

Metals and ions:
- apoPaDHPAO cannot be restored by substitution with either Mn(II) or Co(II), although the two metal ions can bind to apoPaDHPAO, Fe(II) is the native and mandatory metal ion for PaDHPAO. 10 mM DTT alone does not activate the enzyme; Pseudomonas aeruginosa [Pornsuwan 2017]
- the enzyme is fully functional using metals with a redox potential range spanning 1.15 V. Recombinant extradiol dioxygenase homoprotocatechuate 2,3-dioxygenase functions with the same kcat, and kcat/KmO2 values within error when the Fe2+ is replaced by Mn2+. It exhibits even higher kcat and KmO2 values when Co2+ is substituted; Brevibacterium fuscum [Mbughuni 2011]
- the enzyme requires Fe2+ for catalysis, but Mn2+ can be substituted (MnHPCD) with essentially no change in the steady-state kinetic parameters, spectral analysis, overview; Brevibacterium fuscum [Hayden 2013]
- ascorbate (activates at 0.5 mM); Pseudomonas aeruginosa [Pornsuwan 2017]
- Co2+; Brevibacterium fuscum [Mbughuni 2011]
- Fe (contains an active site Fe(II)); Brevibacterium fuscum [Groce 2005]
- Fe(NH4)2(SO4)2 (activates at 0.5 mM, activation is enhanced by 10 mM DTT); Pseudomonas aeruginosa [Pornsuwan 2017]
- Fe2+; Brevibacterium fuscum [Groce 2004, Groce 2003]
- Fe2+ (0.71 mol/subunit, dependent on, a mononuclear non-heme ferrous ion, Fe(II), is the metal cofactor); Pseudomonas aeruginosa [Pornsuwan 2017]
- Fe2+ (Fe2+-containing homoprotocatechuate 2,3-dioxygenase, FeHPCD, activates O2 to catalyze the aromatic ring opening of homoprotocatechuate); Brevibacterium fuscum [Hayden 2013]
- Fe2+ (FeHPCD, substrates homoprotocatechuate and O2 bind to the Fe2+ of homoprotocatechuate 2,3-dioxygenase in adjacent coordination sites); Brevibacterium fuscum [Mbughuni 2011]
- Fe2+ (contains Fe2+); Brevibacterium fuscum [Xu 2009a]
- Fe2+ (enzyme-bound, required for catalysis); Brevibacterium fuscum [Kovaleva 2012]
- Fe2+ (incorporated in Fe-HPCD); Brevibacterium fuscum [Emerson 2008]
- Fe2+ (iron-containing enzyme); Brevibacterium fuscum [Mbughuni 2010]
- Fe2+ (located in C-terminal barrel); Brevibacterium fuscum [Vetting 2004]
- Fe2+ (nonphysiological metal, incorporated in Fe-MndD); Arthrobacter globiformis [Emerson 2008]
- Fe2+ (small model including only the most relevant parts of the residues, H155, H214, E267, Y257, directyl coordinated to Fe(II)); Brevibacterium fuscum [Georgiev 2008]
- Fe2+ (the catalytic Fe2+ is active site bound, electron transfer from the chelated aromatic substrate through the Fe2+ to O2 gives both substrates radical character promoting reaction between the substrates to form an alkylperoxo intermediate as the first step in aromatic ring cleavage); Brevibacterium fuscum [Mbughuni 2012]
- Fe3+ (nonphysiological metal, incorporated in Fe-MndD); Arthrobacter globiformis [Emerson 2008]
- Iron (4-5 gatom of iron per mol of enzyme, most of the iron is involved in the association of the subunits, at least 1 gatom of iron is at the active site); Pseudomonas putida [Nozaki 1974]
- Iron (4-5 gatom of non-heme iron per mol of protein); Pseudomonas putida [Ono-Kamimoto 1973, Ono-Kamimoto 1974]
- Iron (Fe(II)-containing, contains 0.9 gatom of iron per subunit); Brevibacterium fuscum [Miller 1996]
- Iron (less than 0.01 gatom Fe2+ per mol of enzyme); Klebsiella pneumoniae [Gibello 1994]
- Iron (recombinant enzyme contains 2.8 mol of iron per mol of enzyme); Brevibacterium fuscum [Wang 1997]
- Iron (the enzyme contains 0.04-0.2 gatom of iron); Brevibacillus brevis [Que 1981]
- Iron (the non-heme bound-iron is in the ferrous state and is essential for activity); Pseudomonas putida [Ono-Kamimoto 1973]
- Manganese (approximately 2 gatom of manganese per mol of protein); Brevibacillus brevis [Que 1981]
- Manganese (enzyme is dependent on manganese, the conserved residues H155, H1214 and E266 ligate manganese); Arthrobacter globiformis [Boldt 1997]
- Mg2+ (1.1-1.3 gatom of Mg2+ per mol of enzyme, essential for activity); Klebsiella pneumoniae [Gibello 1994]
- Mn (wild-type enzyme amd mutant enzymes H200A and H200Q: 0.6 Mn per monomer. Mutant enzyme H200E: 0.3 Mn per monomer. Mutent enzyme H200N: 0.4 MN per monomer); Arthrobacter globiformis [Emerson 2005]
- Mn2+; Arthrobacter globiformis [Vetting 2004]
- Mn2+ (0.01-0.3 gatom of Mn2+ per mol of enzyme); Klebsiella pneumoniae [Gibello 1994]
- Mn2+ (MnHPCD); Brevibacterium fuscum [Mbughuni 2011]
- Mn2+ (can substitute for Fe2+ in catalysis); Brevibacterium fuscum [Hayden 2013]
- Mn2+ (dependent); Brevibacterium fuscum [Georgiev 2008]
- Mn2+ (incorporated in Mn-MndD); Arthrobacter globiformis [Emerson 2008]
- Mn2+ (nonphysiological metal, incorporated in Mn-HPCD); Brevibacterium fuscum [Emerson 2008]
- NO (NO binding to a non-heme enzyme containing manganese allows examination of the factors governing the formation and detection of the MIII-O2.- species in all forms of th enzyme. NO, and presumably O2, binding is sensitive to both the nature of the catecholic substrate present and the nature of the active-site amino acid residue at position 200, spectral analysis, overview); Brevibacterium fuscum [Hayden 2013]

Activators (+):
- O2 access to the active site limits catalytic rate; Brevibacterium fuscum [Xu 2009a]
- activating dioxygen and incorporating both oxygen atoms into their substrates; Brevibacterium fuscum [Xu 2009b]
- Sodium ascorbate (1 mM, revers purification inactivation of Fe-MndD, about 30-35% higher catalytic activity than the purified enzyme); Arthrobacter globiformis [Emerson 2008]

Inhibitors (-):
- NaF no effect on the enzyme stability and activity, no significant inhibition by Mg2+; Pseudomonas aeruginosa [Pornsuwan 2017]
- no inhibition by EDTA or 1,1'-bipyridine; Arthrobacter synephrinum [Kutty 1977]
- stable to H2O2, due to the fact that the enzyme is also an effective catalase; Brevibacterium fuscum [Miller 1996]
- 1,10-phenanthroline; Brevibacillus brevis [Que 1981]
- 1,10-phenanthroline (no inhibition); Arthrobacter synephrinum [Kutty 1977]
- 3,4-dichlorophenylacetate (5 mM, 50% inhibition); Klebsiella pneumoniae [Gibello 1994]
- 3,4-dihydroxybenzoate; Brevibacillus brevis [Que 1981]
- 3,4-dihydroxybenzoate (1 mM, 75% inhibition); Klebsiella pneumoniae [Gibello 1994]
- 3,4-dihydroxycinnamate; Brevibacillus brevis [Que 1981]
- 3,4-Dihydroxyphenylpropionate; Brevibacillus brevis [Que 1981]
- 4-methylcatechol; Brevibacillus brevis [Que 1981]
- 4-nitrocatechol; Brevibacillus brevis, Arthrobacter globiformis [Que 1981, Emerson 2005]
- 5,5'-dithiobis-(2-nitrobenzoate) (1 mM, complete inhibition); Arthrobacter synephrinum [Kutty 1977]
- 8-hydroxyquinoline; Brevibacillus brevis [Que 1981]
- 8-hydroxyquinoline (no inhibition); Arthrobacter synephrinum [Kutty 1977]
- air (initially high activity of Fe-MndD, becomes inactivtated within one h); Arthrobacter globiformis [Emerson 2008]
- catechol; Brevibacillus brevis [Que 1981]
- Copper salicylate (0.166 mM, rate of oxygen uptake is decreased by 38%, rate of product formation is diminished by 58%); Brevibacillus brevis [Mayer 1980]
- Cu2+ (0.01 mM, 80% inhibition); Klebsiella pneumoniae [Gibello 1994]
- dithiothreitol (0.1 mM, 13% inhibition); Geobacillus stearothermophilus [Jamaluddin 1977]
- DTT (destabilizes the enzyme); Pseudomonas aeruginosa [Pornsuwan 2017]
- EDTA (destabilizes the enzyme); Pseudomonas aeruginosa [Pornsuwan 2017]
- Fe3+; Pseudomonas putida [Ono-Kamimoto 1973]
- Fe3+ (striong inhibition); Pseudomonas aeruginosa [Pornsuwan 2017]
- ferricyanide (1 mM, inactivates Fe-HPCD); Brevibacterium fuscum [Emerson 2008]
- ferricyanide (1 mM, inactivates Fe-MndD); Arthrobacter globiformis [Emerson 2008]
- Ferrous ammonium sulfate (0.1 mM, 32% inhibition); Geobacillus stearothermophilus [Jamaluddin 1977]
- H2O2 (1 mM, inactivates Fe-HPCD); Brevibacterium fuscum [Emerson 2008]
- H2O2 (1 mM, inactivates Fe-MndD); Arthrobacter globiformis [Emerson 2008]
- H2O2 (10 mM; immediate loss of activity); Klebsiella pneumoniae [Gibello 1994]
- H2O2 (destabilizes the enzyme); Pseudomonas aeruginosa [Pornsuwan 2017]
- H2O2 (stable to H2O2, due to the fact that the enzyme is also an effective catalase); Brevibacterium fuscum [Miller 1996]
- H2O2 (strong inactivation); Pseudomonas putida [Ono-Kamimoto 1973]
- K3Fe(CN)6 (10 mM, 35% inhibition); Brevibacterium fuscum [Miller 1996]
- m-hydroxyphenylacetate; Brevibacillus brevis [Que 1981]
- Mn2+ (slight inhibition); Pseudomonas aeruginosa [Pornsuwan 2017]
- Na2SO4 (destabilizes the enzyme); Pseudomonas aeruginosa [Pornsuwan 2017]
- NaN3 (slightly destabilizes the enzyme); Pseudomonas aeruginosa [Pornsuwan 2017]
- p-hydroxymercuribenzoate (0.1 mM, 13% inhibition); Geobacillus stearothermophilus [Jamaluddin 1977]
- p-hydroxyphenylacetate; Brevibacillus brevis [Que 1981]
- PCMB; Brevibacillus brevis [Que 1981]
- PCMB (1 mM, 59% inhibition); Arthrobacter synephrinum [Kutty 1977]
- succinate semialdehyde (5 mM 65% inhibition); Klebsiella pneumoniae [Gibello 1994]
- Zn2+ (0.01 mM, complete inhibition); Klebsiella pneumoniae [Gibello 1994]
- Zn2+ (slight inhibition); Pseudomonas aeruginosa [Pornsuwan 2017]

Ki:
- Ki-values for 4-nitrocatechol for the H200A, H200E, H200N and H200Q variants are between 0.015 and 0.025 mM; Arthrobacter globiformis [Emerson 2005]
- 0.27 mM for m-hydroxyphenylacetate; Brevibacillus brevis [Que 1981]
- 0.3 mM for 3,4-dihydroxycinnamate; Brevibacillus brevis [Que 1981]
- 0.5 mM for 4-nitrocatechol; Brevibacillus brevis [Que 1981]
- 1 mM for 3,4-Dihydroxyphenylpropionate; Brevibacillus brevis [Que 1981]
- 1.5 mM for 4-methylcatechol; Brevibacillus brevis [Que 1981]
- 1.8 mM for p-hydroxyphenylacetate; Brevibacillus brevis [Que 1981]
- 2.3 mM for 3,4-dihydroxybenzoate; Brevibacillus brevis [Que 1981]
- 3.8 mM for catechol; Brevibacillus brevis [Que 1981]

Enzyme: EC 1.13.11.15: 3,4-dihydroxyphenylacetate 2,3-dioxygenase.
Class: Oxidoreductases > Acting on single donors with incorporation of molecular oxygen (oxygenases) > With incorporation of two atoms of oxygen
Synonyms: 2,3-HPCD, 3,4-dihydroxyphenylacetic acid 2,3-dioxygenase, Bf 2,3-HPCD, DHPAO, Fe-HPCD, Fe-MndD, FeHPCD, homoprotocatechuate 2,3 dioxygenase, homoprotocatechuate 2,3-dioxygenase, homoprotocatechuate dioxygenase, HPADO, HPC 2,3-dioxygenase, HPC dioxygenase, HPCA 2,3-dioxygenase, HPCD, Mn(II)-dependent 3,4-dihydroxyphenylacetate 2,3-dioxygenase, Mn-HPCD, Mn-MndD, MnHPCD, oxygenase, homoprotocatechuate 2,3-di-, PaDHPAO
BRENDA pathways: 4-hydroxyphenylacetate degradation
KEGG pathways: Microbial metabolism in diverse environments; Tyrosine metabolism
MetaCyc pathways: 4-hydroxyphenylacetate degradation; protocatechuate degradation III (para-cleavage pathway)
Protein:
- Arthrobacter sp., Escherichia coli, Pseudomonas putida, Acinetobacter sp., Acinetobacter sp. 3B-1, Arthrobacter synephrinum, Brevibacillus brevis, Brevibacterium linens, Serratia marcescens, Pseudomonas aeruginosa, Geobacillus stearothermophilus, Micrococcus luteus, Micrococcus sp., Brevibacterium fuscum, Arthrobacter globiformis, Arthrobacter globiformis CM-2, Klebsiella pneumoniae, Pseudomonas aeruginosa PAO [Blakley 1977, Cooper 1980, Nozaki 1974, Adachi 1964, Barbour 1977a, Lee 1977, Roper 1990, Kutty 1977, Mayer 1980, Que 1981, Lee 1985, Trias 1987, Cuskey 1988, Jamaluddin 1977, Sparnins 1976, Sparnins 1974, Ono-Kamimoto 1973, Ono-Kamimoto 1974, Miller 1996, Boldt 1997, Wang 1997, Gibello 1994, Groce 2004, Groce 2003, Vetting 2004]
- further papers [Groce 2005, Emerson 2008, Mbughuni 2010, Mbughuni 2011, Mbughuni 2012, Henderson 2012, Hayden 2013, Pornsuwan 2017]
- C; Escherichia coli, Escherichia coli C [Jenkins 1988]
- CBS3; Pseudomonas sp., Pseudomonas sp. CBS3 [Klages 1981]
- CM-2; Arthrobacter globiformis, Arthrobacter globiformis CM-2 [Emerson 2005]
- gene hpaD; Paraburkholderia xenovorans [Mendez 2011]
- mutant strains P23XC1, P23XC5 and P23XC7, no activity in mutant strain P23X2; wild-type strain P23X1; Pseudomonas putida [Barbour 1981]
- no activity in strain P23X28; wild-type strain P23X1; Pseudomonas putida [Barbour 1977b]
- strain U and strain T; Pseudomonas sp. [Sparnins 1974]
- weak activity; Corynebacterium sp., Nocardia globerula, Nocardia globerula CL-1, Rhodococcus rhodnii [Sparnins 1976]
- mndD (Q44048); Arthrobacter globiformis [Bauri 2022]
- Q45135; Brevibacterium fuscum [Xu 2009a, Georgiev 2008, Xu 2009b, Kovaleva 2012, Bauri 2022, Tu 2020]

References:
[Blakley 1977] Blakley, E.R. The catabolism of L-tyrosine by an Arthrobacter sp. (1977), Can. J. Microbiol., 23, 1128-1139.
[Cooper 1980] Cooper, R.A.; Skinner, M.A. Catabolism of 3- and 4-hydroxyphenylacetate by the 3,4-dihydroxyphenylacetate pathway in Escherichia coli (1980), J. Bacteriol., 143, 302-306.
[Barbour 1981] Barbour, M.G.; Bayly, R.C. Control of meta-cleavage degradation of 4-hydroxyphenylacetate in Pseudomonas putida (1981), J. Bacteriol., 147, 844-850.
[Klages 1981] Klages, U.; Markus, A.; Lingens, F. Degradation of 4-chlorophenylacetic acid by a Pseudomonas species (1981), J. Bacteriol., 146, 64-68.
[Jenkins 1988] Jenkins, J.R.; Cooper, R.A. Molecular cloning, expression, and analysis of the genes of the homoprotocatechuate catabolic pathway of Escherichia coli C (1988), J. Bacteriol., 170, 5317-5324.
[Nozaki 1974] Nozaki, M. Nonheme iron dioxygenase (1974), Mol. Mech. Oxygen Activ. (Hayaishi, O., ed.) Academic Press, New York, , 135-165.
[Adachi 1964] Adachi, K.; Takeda, Y.; Senoh, S.; Kita, H. Metabolism of p-hydroxyphenylacetic acid in Pseudomonas ovalis (1964), Biochim. Biophys. Acta, 93, 483-493.
[Barbour 1977a] Barbour, M.G.; Bayly, R.C. Regulation of the 4-hydroxyphenylacetic acid meta-cleavage pathway in an Acinetobacter sp (1977), Biochem. Biophys. Res. Commun., 79, 663-670.
[Barbour 1977b] Barbour, M.G.; Bayly, R.C. Regulation of the meta-cleavage of 4-hydroxyphenylacetic acid by Pseudomonas putida (1977), Biochem. Biophys. Res. Commun., 76, 565-571.
[Lee 1977] Lee, Y.L.; Dagley, S. Comparison of two dioxygenases from Pseudomonas putida (1977), J. Bacteriol., 131, 1016-1017.
[Roper 1990] Roper, D.I.; Cooper, R.A. Subcloning and nucleotide sequence of the 3,4-dihydroxyphenylacetate (homoprotocatechuate) 2,3-dioxygenase gene from Escherichia coli C (1990), FEBS Lett., 275, 53-57.
[Kutty 1977] Kutty, R.K.; Devi, N.A.; Veeraswamy, M.; Ramesh, S.; Rao, P.V.S. Degradation of (+/-)-synephrine by Arthrobacter synephrinum. Oxidation of 3,4-dihydroxyphenylacetate to 2-hydroxy-5-carboxymethyl-muconate semialdehyde (1977), Biochem. J., 167, 163-170.
[Mayer 1980] Mayer, R.; Widom, J.; Que, L. Involvement of superoxide in the reactions of the catechol dioxygenases (1980), Biochem. Biophys. Res. Commun., 92, 285-291.
[Que 1981] Que, L.; Widom, J.; Crawford, R.L. 3,4-Dihydroxyphenylacetate 2,3-dioxygenase. A manganese(II) dioxygenase from Bacillus brevis (1981), J. Biol. Chem., 256, 10941-10944.
[Lee 1985] Lee, C.W.; Lucas, S.; Desmazeaud, M.J. Phenylalanine and tyrosine catabolism in some cheese coryneform bacteria (1985), FEMS Microbiol. Lett., 26, 201-205.
[Trias 1987] Trias, J.; Vinas, M.; Guinea, J.; Loren, J.G. Isolation from urine of two Serratia marcescens strains excreting a diffusible yellow pigment (1987), J. Gen. Microbiol., 133, 773-777.
[Cuskey 1988] Cuskey, S.M.; Olsen, R.H. Catabolism of aromatic biogenic amines by Pseudomonas aeruginosa PAO1 via meta cleavage of homoprotocatechuic acid (1988), J. Bacteriol., 170, 393-399.
[Jamaluddin 1977] Jamaluddin, M.P. Purification and properties of homoprotocatechuate 2,3-dioxygenase from Bacillus stearothermophilus (1977), J. Bacteriol., 129, 690-697.
[Sparnins 1976] Sparnins, V.L.; Chapman, P.J. Catabolism of L-tyrosine by the homoprotocatechuate pathway in gram-positive bacteria (1976), J. Bacteriol., 127, 362-366.
[Sparnins 1974] Sparnins, V.L.; Chapman, P.J.; Dagley, S. Bacterial degradation of 4-hydroxyphenylacetic acid and homoprotocatechuic acid (1974), J. Bacteriol., 120, 159-167.
[Ono-Kamimoto 1973] Ono-Kamimoto, M. Studies on 3,4-dihydroxyphenylacetate 2,3-dioxygenase. I. Role of iron, substrate binding, and some other properties (1973), J. Biochem., 74, 1049-1059.
[Ono-Kamimoto 1974] Ono-Kamimoto, M.; Senoh, S. Studies on 3,4-dihydroxyphenylacetate-2,3-dioxygenase. II. Role of sulfhydryl groups and subunit structure (1974), J. Biochem., 75, 321-331.
[Miller 1996] Miller, M.A.; Lipscomb, J.D. Homoprotocatechuate 2,3-dioxygenase from Brevibacterium fuscum. A dioxygenase with catalase activity (1996), J. Biol. Chem., 271, 5524-5535.
[Boldt 1997] Boldt, Y.R.; Whiting, A.K.; Wagner, M.L.; Sadowsky, M.J.; Que, L.Jr.; Wackett, L.P. Manganese(II) active site mutants of 3,4-dihydroxyphenylacetate 2,3-dioxygenase from Arthrobacter globiformis strain CM-2 (1997), Biochemistry, 36, 2147-2153.
[Wang 1997] Wang, Y.Z.; Lipscomb, J.D. Cloning, overexpression, and mutagenesis of the gene for homoprotocatechuate 2,3-dioxygenase from Brevibacterium fuscum (1997), Protein Expr. Purif., 10, 1-9.
[Gibello 1994] Gibello, A.; Ferrer, E.; Martin, M.; Garrido-Pertierra, A. 3,4-Dihydroxyphenylacetate 2,3-dioxygenase from Klebsiella pneumoniae, a Mg2+-containing dioxygenase involved in aromatic catabolism (1994), Biochem. J., 301, 145-150.
[Groce 2004] Groce, S.L.; Miller-Rodeberg, M.A.; Lipscomb, J.D. Single-turnover kinetics of homoprotocatechuate 2,3-dioxygenase (2004), Biochemistry, 43, 15141-15153.
[Groce 2003] Groce, S.L.; Lipscomb, J.D. Conversion of extradiol aromatic ring-cleaving homoprotocatechuate 2,3-dioxygenase into an intradiol cleaving enzyme (2003), J. Am. Chem. Soc., 125, 11780-11781.
[Vetting 2004] Vetting, M.W.; Wackett, L.P.; Que, L.Jr.; Lipscomb, J.D.; Ohlendorf, D.H. Crystallographic comparison of manganese- and iron-dependent homoprotocatechuate 2,3-dioxygenases (2004), J. Bacteriol., 186, 1945-1958.
[Groce 2005] Groce, S.L.; Lipscomb, J.D. Aromatic ring cleavage by homoprotocatechuate 2,3-dioxygenase: role of His200 in the kinetics of interconversion of reaction cycle intermediates (2005), Biochemistry, 44, 7175-7188.
[Emerson 2005] Emerson, J.P.; Wagner, M.L.; Reynolds, M.F.; Que, L.; Sadowsky, M.J.; Wackett, L.P. The role of histidine 200 in MndD, the Mn(II)-dependent 3,4-dihydroxyphenylacetate 2,3-dioxygenase from Arthrobacter globiformis CM-2, a site-directed mutagenesis study (2005), J. Biol. Inorg. Chem., 10, 751-760.
[Xu 2009a] Xu, L.; Zhao, W.; Wang, X. Finding molecular dioxygen tunnels in homoprotocatechuate 2,3-dioxygenase: implications for different reactivity of identical subunits (2009), Eur. Biophys. J., 39, 327-336.
[Georgiev 2008] Georgiev, V.; Borowski, T.; Blomberg, M.R.; Siegbahn, P.E. A comparison of the reaction mechanisms of iron- and manganese-containing 2,3-HPCD: an important spin transition for manganese (2008), J. Biol. Inorg. Chem., 13, 929-940.
[Xu 2009b] Xu, L.; Liu, X.; Zhao, W.; Wang, X. Locally enhanced sampling study of dioxygen diffusion pathways in homoprotocatechuate 2,3-dioxygenase (2009), J. Phys. Chem. B, 113, 13596-13603.
[Emerson 2008] Emerson, J.P.; Kovaleva, E.G.; Farquhar, E.R.; Lipscomb, J.D.; Que, L. Swapping metals in Fe- and Mn-dependent dioxygenases: evidence for oxygen activation without a change in metal redox state (2008), Proc. Natl. Acad. Sci. USA, 105, 7347-7352.
[Mbughuni 2010] Mbughuni, M.M.; Chakrabarti, M.; Hayden, J.A.; Bominaar, E.L.; Hendrich, M.P.; Muenck, E.; Lipscomb, J.D. Trapping and spectroscopic characterization of an FeIII-superoxo intermediate from a nonheme mononuclear iron-containing enzyme (2010), Proc. Natl. Acad. Sci. USA, 107, 16788-16793.
[Mbughuni 2011] Mbughuni, M.M.; Chakrabarti, M.; Hayden, J.A.; Meier, K.K.; Dalluge, J.J.; Hendrich, M.P.; Muenck, E.; Lipscomb, J.D. Oxy intermediates of homoprotocatechuate 2,3-dioxygenase: facile electron transfer between substrates (2011), Biochemistry, 50, 10262-10274.
[Mbughuni 2012] Mbughuni, M.M.; Meier, K.K.; Muenck, E.; Lipscomb, J.D Substrate-mediated oxygen activation by homoprotocatechuate 2,3-dioxygenase: intermediates formed by a tyrosine 257 variant (2012), Biochemistry, 51, 8743-8754.
[Kovaleva 2012] Kovaleva, E.G.; Lipscomb, J.D. Structural basis for the role of tyrosine 257 of homoprotocatechuate 2,3-dioxygenase in substrate and oxygen activation (2012), Biochemistry, 51, 8755-8763.
[Henderson 2012] Henderson, K.L.; Le, V.H.; Lewis, E.A.; Emerson, J.P. Exploring substrate binding in homoprotocatechuate 2,3-dioxygenase using isothermal titration calorimetry (2012), J. Biol. Inorg. Chem., 17, 991-994.
[Hayden 2013] Hayden, J.A.; Farquhar, E.R.; Que, L.; Lipscomb, J.D.; Hendrich, M.P. NO binding to Mn-substituted homoprotocatechuate 2,3-dioxygenase: relationship to O2 reactivity (2013), J. Biol. Inorg. Chem., 18, 717-728.
[Mendez 2011] Mendez, V.; Agullo, L.; Gonzalez, M.; Seeger, M. The homogentisate and homoprotocatechuate central pathways are involved in 3- and 4-hydroxyphenylacetate degradation by Burkholderia xenovorans LB400 (2011), PLoS ONE, 6, e17583.
[Pornsuwan 2017] Pornsuwan, S.; Maenpuen, S.; Kamutira, P.; Watthaisong, P.; Thotsaporn, K.; Tongsook, C.; Juttulapa, M.; Nijvipakul, S.; Chaiyen, P. 3,4-Dihydroxyphenylacetate 2,3-dioxygenase from Pseudomonas aeruginosa an Fe(II)-containing enzyme with fast turnover (2017), PLoS ONE, 12, e0171135 .
[Bauri 2022] Bauri, S.; Sen, M.; Das, R.; Mondal, S. In-silico investigation of the efficiency of microbial dioxygenases in degradation of sulfonylurea group herbicides (2022), Bioremediat. J., 26, 76-87 .
[Tu 2020] Tu, N.; Zhang, D.; Niu, X.; Du, C.; Zhang, L.; Xie, W.; Niu, X.; Liu, Y.; Li, Y. A novel concept for the biodegradation mechanism of dianionic catechol with homoprotocatechuate 2,3-dioxygenase A non-proton-assisted process (2020), Chemosphere, 246, 125796 .